MNXR132905: unspecific monooxygenase

Reaction: 3-Hydroxy-7-ethoxycoumarin (MNXM166179) + NADP(+) (MNXM5) + H2O (WATER) = H(+) (MNXM1) + 7-ethoxycoumarin (MNXM39099) + O2 (MNXM735438) + NADPH (MNXM738702)
Mass and charge balanced.
Compounds:
- 3-Hydroxy-7-ethoxycoumarin (MNXM166179; sabiorkM:20737), C11H10O4, charge 0, SMILES CCOC1=CC2=C(C=C1)C=C(O)C(=O)O2
- NADP(+) (MNXM5; chebi:58349), C21H25N7O17P3, charge -3, SMILES NC(=O)C1=CC=C[N+]([C@@H]2O[C@H](COP(=O)([O-])OP(=O)([O-])OC[C@H]3O[C@@H](N4C=NC5=C4N=CN=C5N)[C@H](OP(=O)([O-])[O-])[C@@H]3O)[C@@H](O)[C@H]2O)=C1
- H2O (WATER; mnx:WATER), H2O, charge 0, SMILES [H]O[H]
- H(+) (MNXM1; mnx:PROTON), H, charge 1, SMILES [H+]
- 7-ethoxycoumarin (MNXM39099; chebi:28184), C11H10O3, charge 0, SMILES CCOC1=CC2=C(C=CC(=O)O2)C=C1
- O2 (MNXM735438; chebi:15379), O2, charge 0, SMILES O=O
- NADPH (MNXM738702; chebi:57783), C21H26N7O17P3, charge -4, SMILES NC(=O)C1=CN([C@@H]2O[C@H](COP(=O)([O-])OP(=O)([O-])OC[C@H]3O[C@@H](N4C=NC5=C4N=CN=C5N)[C@H](OP(=O)([O-])[O-])[C@@H]3O)[C@@H](O)[C@H]2O)C=CC1
EC numbers: 1.14.14.1 (unspecific monooxygenase)

The same reaction in each source database:
- SABIO-RK 6725: H+ + NADPH + O2 + 7-Ethoxycoumarin = H2O + NADP+ + 3-Hydroxy-7-ethoxycoumarin
